Organism: Homo sapiens

Regulation collected from pathway and interaction resources:
1. AR (Androgen receptor) regulates transcription of [this gene product] [HTRIdb; PMID 20610535]
2. Binding partners, no direction known: MIPOL1 [HINT, IntAct; PMID 26871637, 25416956]

Intercellular roles and location: intracellular, transmembrane

Target: TTC12
Identifier: Q9H892
Protein name: Tetratricopeptide repeat protein 12